3-deoxy-D-manno-octulosonate biosynthesis in Coxiella burnetii (strain CbuG_Q212) (Coxiella burnetii (strain Q212))

Class: Carbohydrate biosynthesis

Sub-pathway: 3-deoxy-D-manno-octulosonate from D-ribulose 5-phosphate
Step 2 of 3: 2-dehydro-3-deoxyphosphooctonate aldolase, gene kdsA (CbuG_0346), UniProt B6J3X3, EC 2.5.1.55
  D-arabinose 5-phosphate + phosphoenolpyruvate + H2O = 3-deoxy-alpha-D-manno-2-octulosonate-8-phosphate + phosphate [RHEA:14053]
  Location: Cytoplasm
  Evidence for the pathway: by sequence model
